SR 48968
Cavia porcellus, Comparative Toxicogenomics Database, MeSH C073839

Interactions in context:
- SR 48968 binds to and results in decreased activity of TACR2 protein (PMID 18207255)
